Organism: Homo sapiens
Source: HumanCyc (gene list; steps from MetaCyc)

Steps:
1. 5-hydroxy-CTP + H2O => 5-hydroxy-CMP + diphosphate + H+ (EC 3.6.1)
2. H2O + dUTP => diphosphate + H+ + dUMP (EC 3.6.1.23, 3.6.1.19)
   enzyme: deoxyuridine 5'-triphosphate nucleotidohydrolase, encoded by DUT; cofactors: Mg2+; evidence: experimental, PMID 8631816. Note: dUTPases catalyze the Mg2+-dependent hydrolysis of dUTP to dUMP and diphosphate. They provide the dUMP substrate for thymidylate synthase enzymes. They appear to be essential to cell survival due to their role in reducing the effective ratio of dUTP to dTTP, thereby reducing the possibility of dUTP incorporation into DNA. Two cDNAs encoding the human dUTP pyrophosphatase were isolated from a cDNA expression library by genetic complementation in Escherichia coli [PMID 1325640]. Two distinct forms of the human enzyme, which differed in a short region of their amino-terminal sequences, were purified from HeLa cells by immunoaffinity chromatography, and correlated with the nucleus (the N-form) and the mitochondrion (M-form). The nuvclear form is shorter, much more prevalent, and is phosphorylated in Ser-11 [PMID 8631816]. A phosphorylated form of the enzyme has been reported to be induced with proliferation in mature T cells and constitutively expressed in immature thymocytes [PMID 8389461]. It has been shown that a single gene encodes both forms [PMID 9228092]. The gene has been assigned to chromosome 15q15-q21 [PMID 9070952]. The crystal structure reveals that each subunit of the dUTPase trimer folds into an eight-stranded jelly-roll beta barrel, with the C-terminal beta strands interchanged among the subunits [PMID 8805593, 17880943].
3. dCTP + H2O => H+ + dCMP + diphosphate (EC 3.6.1.9, 3.6.1.12, 3.6.1.65)

Genes (4): DUT, DCTPP1, ENPP1, ENPP3

This is the pathway pyrimidine deoxyribonucleotides dephosphorylation

Identifier: PWY-7206
Pathway class: Metabolic Clusters; Pyrimidine Deoxyribonucleoside Degradation
Expected taxonomic range: Archaea; Bacteria; Metazoa; Viridiplantae
